L-arabinose degradation via L-ribulose in Yersinia pestis bv. Antiqua (strain Nepal516)

Class: Carbohydrate degradation

Sub-pathway: D-xylulose 5-phosphate from L-arabinose (bacterial route)
Step 1 of 3: L-arabinose isomerase, gene araA (YPN_1722), UniProt Q1CIX9, EC 5.3.1.4
  beta-L-arabinopyranose = L-ribulose [RHEA:14821]
  Cofactors: Mn(2+)
  Function: Catalyzes the conversion of L-arabinose to L-ribulose.
  Evidence for the pathway: by sequence model
Step 2 of 3: Ribulokinase, gene araB (YPN_1723), UniProt Q1CIX8, EC 2.7.1.16
  D-ribulose + ATP = D-ribulose 5-phosphate + ADP + H(+) [RHEA:17601]
  L-ribulose + ATP = L-ribulose 5-phosphate + ADP + H(+) [RHEA:22072]
  Evidence for the pathway: by sequence model
